Antidromic and downstream activation in STN-DBS.Stimulation effects in the antidromic direction take place upon stimulation of axons of the hyperdirect pathway
Motor effects of deep brain stimulation correlate with increased functional connectivity in Parkinson's disease: An MEG study. Lennard I. Boon, et al. Neuroimage Clin. 2020;26:102225. PMC7049661, F5

Model of antidromic and downstream activation in STN-DBS.Stimulation effects in the antidromic direction take place upon stimulation of axons of the hyperdirect pathway. These stimulation effects may cause a suppression of band power in frontal cortical brain regions, as well as a lowering of functional connectivity between the frontal cortex and the STN (in blue; see also (; ; )). At the same time, stimulation effects can propagate in the downstream direction and thereby mainly affect the cortico-striato-thalamic loop. Downstream stimulation effects may lead to an increase in cortical functional connectivity via disinhibition of the thalamus (in red; (; )).Gpi, internal globus pallidus; SNr, substantia nigra pars reticulate; STN, subthalamic nucleus; DBS, deep brain stimulation. (For interpretation of the references to color in this figure legend, the reader is referred to the web version of this article.)

Automatic matches of the figure's words to Homo sapiens gene names (unchecked): EEF1A2, GPI
